Reaction: Pelargonidin 3-O-glucoside <=> Pelargonidin 3-O-(6-caffeoyl-beta-D-glucoside) 5-O-beta-D-glucoside
KEGG reaction R06798

## Equation
Pelargonidin 3-O-glucoside <=> Pelargonidin 3-O-(6-caffeoyl-beta-D-glucoside) 5-O-beta-D-glucoside

## Compounds
* Pelargonidin 3-O-glucoside (C12137, C21H21O10)
* Pelargonidin 3-O-(6-caffeoyl-beta-D-glucoside) 5-O-beta-D-glucoside (C12640, C36H37O18)

## Substrate-product pairs
* Pelargonidin 3-O-glucoside / Pelargonidin 3-O-(6-caffeoyl-beta-D-glucoside) 5-O-beta-D-glucoside (RC02508)

## Comment
* enzymes not yet characterized
